alpha-curcumene
Mus musculus, Comparative Toxicogenomics Database, MeSH C086829

Effects on cell and tissue processes:
- [alpha-curcumene results in increased positive regulation of histamine secretion by mast cell] which results in increased secretion of Histamine, in Serum (PMID 40451003)
